Response to auditory stimulus enabled by usp48 Drer
GO-CAM causal activity model. Organism: Danio rerio.

Activities:
1. activity of usp48 [PMID 34059922]
   is causally upstream of or within regulation of neuron projection development [PMID 34059922]

2. activity of usp48 [PMID 34059922]
   is causally upstream of or within thigmotaxis [PMID 34059922]

3. activity of usp48 [PMID 34059922]
   is causally upstream of or within response to auditory stimulus [PMID 34059922]

Gene products: usp48